Candidate Homo sapiens genes, from OCR of the figure and alias matching: ENO1, GOT1, FBP1, BPNT1, BSG, GNAS, CYC1, MIF, MT-CYB, GDA, GDI2, ATP5F1A, HSPB1, IMPA1, ATP5F1B, LGMN, MDH1, CCT2, COX4I1, SLC34A1, ACAT1, ACTR3, ACY1, ALDOB, NUMB, PDHB, PDIA3, PPP2R2A, ATP5PD, RARA, RPLP0, MDH2, MEP1A, MGST3, SNCA, ST13, STAT3, STOML2, SUMO3, TAP1, TUBB3, PRDX2, RPSA, SERP1

Caption: (a) GENEmania network with significantly regulated proteins involved at T0; (b) GENEmania network with significantly regulated proteins involved at T3; (c) GENEmania network with significantly regulated proteins involved at T7.
Paper: Time Dependent Pathway Activation of Signalling Cascades in Rat Organs after Short-Term Hyperoxia. Jochen Hinkelbein, et al. Int J Mol Sci. 2018 Jul;19(7):1960. PMC6073502, F4a
Pathway figure: Time Dependent Pathway Activation of Signalling Cascades in Rat Organs after Short-Term Hyperoxia
